Ortholog: diacylglycerol/phytol O-acyltransferase
KEGG ortholog K27539
EC: 2.3.1.20, 2.3.1.314

[Reactions catalysed]
* Triacylglycerol + CoA <=> 1,2-Diacyl-sn-glycerol + Acyl-CoA (R02251)

[Pathways]
* Glycerolipid metabolism (map00561)
* Metabolic pathways (map01100)
* Biosynthesis of secondary metabolites (map01110)

[Modules]
* Triacylglycerol biosynthesis (M00089)

[Functional classification]
* Enzymes > 2. Transferases > 2.3  Acyltransferases > 2.3.1  Transferring groups other than aminoacyl groups > 2.3.1.20  diacylglycerol O-acyltransferase
* Enzymes > 2. Transferases > 2.3  Acyltransferases > 2.3.1  Transferring groups other than aminoacyl groups > 2.3.1.314  phytol O-acyltransferase

[Genes in model organisms]
* Synechocystis sp. PCC 6803: slr2103

[Cross-references]
* COG: COG0204
* GO: 0004144

[References]
* Aizouq M et al. Triacylglycerol and phytyl ester synthesis in Synechocystis sp. PCC6803. Proc Natl Acad Sci U S A 117:6216-6222 (2020) PMID:32123083
